# Ebastine H1-Antihistamine Blood Vessel Constriction Action Pathway (SMP0175008)

Organism: Homo sapiens
Category: Metabolite Pathway / Drug Action

## Description
Ebastine is an H1-antihistamine. H1-antihistamines interfere with the agonist action of histamine at the H1 receptor and are administered to attenuate inflammatory process in order to treat conditions such as allergic rhinitis, allergic conjunctivitis, and urticaria. H1-antihistamines act on H1 receptors in T-cells to inhibit the immune response, in blood vessels to constrict dilated blood vessels, and in smooth muscles of lungs and intestines to relax those muscles. Allergies causes blood vessel dilation which causes swelling (edema) and fluid leakage. Ebastine inhibits the H1 histamine receptor on blood vessel endothelial cells. This normally activates the Gq signalling cascade which activates phospholipase C which catalyzes the production of Inositol 1,4,5-trisphosphate (IP3) and Diacylglycerol (DAG). Because of the inhibition, IP3 doesn't activate the release of calcium from the sarcoplasmic reticulum, and DAG doesn't activate the release of calcium into the cytosol of the endothelial cell. This causes a low concentration of calcium in the cytosol, and it, therefore, cannot bind to calmodulin. Calcium bound calmodulin is required for the activation of the calmodulin-binding domain of nitric oxide synthase. The inhibition of nitric oxide synthesis prevents the activation of myosin light chain phosphatase. This causes an accumulation of myosin light chain-phosphate which causes the muscle to contract and the blood vessel to constrict, decreasing the swelling and fluid leakage from the blood vessels caused by allergens.

## Proteins
Protein kinase C alpha type (PRKCA, P17252); Histamine H1 receptor (HRH1, P35367); Nitric oxide synthase, endothelial (NOS3, P29474); Voltage-dependent P/Q-type calcium channel subunit alpha-1A (CACNA1A, O00555); Voltage-dependent L-type calcium channel subunit beta-1 (CACNB1, Q02641); Voltage-dependent calcium channel subunit alpha-2/delta-2 (CACNA2D2, Q9NY47); Inositol 1,4,5-trisphosphate receptor type 1 (ITPR1, Q14643); Myosin light chain 3 (MYL3, P08590); Calmodulin-1 (CALM1, P0DP23); Myosin light chain kinase, smooth muscle (MYLK, Q15746); Phospholipase; Calmodulin

## Genes in the diagram
GNAQ, PLCB1, PPP1CB

## Compounds and other labels in the diagram
Activation; Calcium; Citrulline; diacylglycerol; Ebastine; FAD; Flavin Mononucleotide; Histamine; Hydrogen Ion; Inhibition; Inositol 1,4,5-trisphosphate; L-Arginine; Magnesium; Manganese; NADP; NADPH; Nitric oxide; Oxygen; Phosphatidylinositol 4,5-bisphosphate; Protein; Tetrahydrobiopterin; Water

## References
PMID 22035879, PMID 7913608, PMID 2174351, PMID 11752352, PMID 2890562, PMID 6701456, PMID 1678430, PMID 4074605, PMID 6449094, PMID 29126136, PMID 6385987, PMID 7925473, PMID 12508121, PMID 3417683, PMID 3357795, PMID 2789520, PMID 11118617